# Bamb_1959 regulon

Organism: Burkholderia cepacia AMMD
Source: RegPrecise 3
Regulator type: Transcription factor
Size: 6 genes in 2 operons
Method: comparative genomics reconstruction; positions are relative to the first gene's start codon

Regulated operons:
Operon Bamb_1959-PA2298-PA2297-PA2293-PA2292
  Site: TCTTGTCATAACAAGT at -22 (score 5.9)
  Bamb_1959: Putative alkanesulfonate metabolism utilization regulator, GntR family
  PA2298 (Bamb_1960): Putative reductase (alkanesulfonate metabolism)
  PA2297 (Bamb_1961): Probable ferredoxin
  PA2293 (Bamb_1962): FOG: HEAT repeat
  PA2292 (Bamb_1963): hypothetical protein
Operon Bamb_1958
  Site: ACTTGTTATGACAAGA at -307 (score 5.9)
  Bamb_1958: Predicted alkanesulfonates transporter, MFS superfamily

Biological process: Alkanesulfonates utilization
Regulator family: GntR/Others
Regulator locus tag: Bamb_1959
Regulog: Bamb_1959 - Burkholderia
